A compound

Properties
* Formula: C30H23BrO4
* Exact mass: 526.0780
* Mol weight: 527.40

Classification
* Pesticides > Pesticides > Rodenticides > Coumarin rodenticides

The compound described above: Bromadiolone
KEGG compound C18596

Cross-references
* CAS: 28772-56-7
* PubChem: 124489270
* ChEBI: 81855
